Pathway figure: Mechanisms mediated through vitamin D
Paper: Role of anabolic agents in colorectal carcinogenesis: Myths and realities. Theodore Krasanakis, et al. Oncol Rep. 2019 Dec;42(6):2228-2244. PMC6826302, Figure 3
Possible Homo sapiens genes, matched automatically to the figure's text: TAM, IGFBP5, VDR, CTNNB1, EGF, SPARC

Caption: Mechanisms mediated through vitamin D. The insertion of vitamin D into a colorectal cell triggers multiple pathways; both in the cytoplasm (non-genomic actions of vitamin D) and in the nucleus (genomic actions of vitamin D). Through its non-genomic actions, vitamin D halts tumor development through he inhibition of VEGF, EGF, Ras-signaling and TGF-β. At the same it induces IGFBP-5 production, diminishing this way the cancer-promoting effects of IGF-1,2. Also of importance is the reprogram of TAMs, which results in lower levels of IL-1 production. Consequently, the Wnt-pathway is halted, while apoptosis through the TRAIL pathway is triggered. Followin bondage with the VDR it can either bind β-catenin (inhibiting its translocation to the nucleus) or, after being heterodimerized with the RXR, translocates to the nucleus. In the nucleus, the complex vitamin D-VDR-RXR binds to VDREs gene sequences. As an aftermath, the induction of the anti-angiogenic factor thrombospondin 1 occurs, as well as apoptosis through the SPARC pathway and transcription of Wnt-inhibitors. Finally, the inhibition of NF-κB and TLR-2,4, while tumor growth is halted (through inhibition of CDK-Is, cyclin D1, c-myc, etc). ERK, extracellular signal-regulated kinase; VEGF, vascular endothelial growth factor; TAMs, tumor-associated macrophages; VDR, vitamin D receptor; RXR, retinoid X receptor; VDREs, vitamin D response elements; SPARC, secreted protein acidic and rich in cysteine.
